Operon: nadE
Species: Escherichia coli K-12 MG1655
Database: RegulonDB 14.5
Location: 1822458-1823285, forward strand
Promoter sequences: the transcription start is the capital letter

Genes in order:
1. nadE (b1740): NH3-dependent NAD+ synthetase

Transcription units:
- nadE, from promoter nadEp (sigma70), start -156 from nadE, sequence catattcttgttcatattccgtcctcttgtttatcagcgtgttagataagcctggaatacAttgggcgctttttcaagccc; repressed by CyaR. Strong evidence, PMID 18978044.
